Dysregulated Signaling Pathways in Canine Mammary Tumor and Human Triple Negative Breast Cancer: Advances and Potential Therapeutic Targets
Dysregulated Signaling Pathways in Canine Mammary Tumor and Human Triple Negative Breast Cancer: Advances and Potential Therapeutic Targets. Chen Mei, et al. Int J Mol Sci. 2025 Jan;26(1). PMC11720488, F2

PI3K-AKT-mTOR signaling pathway inhibitors in HBC and CMT

Text mining of the figure suggests these Homo sapiens genes: PTEN, MTOR, DEPTOR, RICTOR, PRR5
